# Frunexian hydrochloride (USAN)
KEGG drug D12564

Properties
Formula: C19H26N4O4. HCl
Exact mass: 410.1721
Mol weight: 410.89

Efficacy
Antithrombotic, Factor XIa inhibitor

Targets
F11a

Pathways of the targets
Complement and coagulation cascades (hsa04610)

Classification
Target-based classification of drugs > Peptidases and inhibitors > Serine peptidases > Chymotrypsin family > F11a

Comment
Prevention of thromboembolism without causing bleeding; inhibitor of coagulation factor XIa
Chemical structure group: DG03261

Cross-references
CAS: 2416857-24-2
PubChem: 497620977
